Organism: Streptomyces coelicolor (strain ATCC BAA-471 / A3(2) / M145)

Sub-pathway: ppGpp from GTP
Step 1 of 2: GTP pyrophosphokinase, gene relA (SCO1513), UniProt P52560, EC 2.7.6.5
  GTP + ATP = guanosine 3'-diphosphate 5'-triphosphate + AMP [RHEA:22088]
  Function: In eubacteria ppGpp (guanosine 3'-diphosphate 5'-diphosphate) is a mediator of the stringent response that coordinates a variety of cellular activities in response to changes in nutritional abundance. This enzyme catalyzes the formation of pppGpp which is then hydrolyzed to form ppGpp. PppGpp could play an essential role in triggering antibiotic production under some nutritional conditions.

Pathway: ppGpp biosynthesis (purine metabolism) in Streptomyces coelicolor (strain ATCC BAA-471 / A3(2) / M145).
